hydrogen dehydrogenase
EC 1.12.1.2
Class: Oxidoreductases > Acting on hydrogen as donor > With NAD+ or NADP+ as acceptor
Systematic name: hydrogen:NAD+ oxidoreductase
Also called: H2:NAD+ oxidoreductase; NAD+-linked hydrogenase; bidirectional hydrogenase; hydrogenase

Reaction:
- H2 + NAD+ = H+ + NADH

Reactions in KEGG:
- Hydrogen + NAD+ <=> NADH + H+ (R00700)

Substrates:
- H2; NAD+

Products:
- H+; NADH

Comment:
- An iron-sulfur flavoprotein (FMN or FAD). Some forms of this enzyme contain nickel.

Orthologs:
- [NiFe] hydrogenase diaphorase moiety large subunit (hoxF, K18005)
- NAD-reducing hydrogenase large subunit (hoxH, K00436)
- [NiFe] hydrogenase diaphorase moiety small subunit (hoxU, K18006)
- NAD-reducing hydrogenase small subunit (hoxY, K18007)

History:
- EC 1.12.1.2 created 1972, modified 2002

References:
- BONE DH et al. Purification and some properties of different forms of hydrogen dehydrogenase. Biochim Biophys Acta 67:581-8 (1963) PMID:13968752
- Schneider K and Schlegel HG. Purification and properties of soluble hydrogenase from Alcaligenes eutrophus H 16. Biochim Biophys Acta 452:66-80 (1976) PMID:186126
